Butyric acid
Organism: Mus musculus

Receptors in cell-cell communication lists:
Ffar2 (Free fatty acid receptor 2): listed by MEBOCOST; metabolite receptor
Ffar3 (Free fatty acid receptor 3): listed by MEBOCOST; metabolite receptor
Hcar2 (Hydroxycarboxylic acid receptor 2): listed by MEBOCOST; metabolite receptor